# BTN3A2
Organism: Homo sapiens
Protein name: Butyrophilin subfamily 3 member A2

Ligands in cell-cell communication lists:
- LTF (Lactotransferrin): listed by Cellinker (via LIANA), LIANA consensus, NicheNet v2
- LRRC4B (Leucine-rich repeat-containing protein 4B): listed by NicheNet v2
- PILRA (Paired immunoglobulin-like type 2 receptor alpha): listed by Cellinker (via LIANA)